Organism: Porphyromonas gingivalis (strain ATCC 33277 / DSM 20709 / CIP 103683 / JCM 12257 / NCTC 11834 / 2561)

Sub-pathway: D-glyceraldehyde 3-phosphate and glycerone phosphate from D-glucose
Step 4 of 4: Fructose-bisphosphate aldolase class 1, gene fda (PGN_1695), UniProt B2RLG9, EC 4.1.2.13
  beta-D-fructose 1,6-bisphosphate = D-glyceraldehyde 3-phosphate + dihydroxyacetone phosphate [RHEA:14729]
  Evidence for the pathway: by sequence model

Sub-pathway: D-glyceraldehyde 3-phosphate from glycerone phosphate
Step 1 of 1: Triosephosphate isomerase, gene tpiA (PGN_0665), UniProt B2RII9, EC 5.3.1.1
  D-glyceraldehyde 3-phosphate = dihydroxyacetone phosphate [RHEA:18585]
  Location: Cytoplasm
  Function: Involved in the gluconeogenesis. Catalyzes stereospecifically the conversion of dihydroxyacetone phosphate (DHAP) to D-glyceraldehyde-3-phosphate (G3P).
  Evidence for the pathway: by sequence model

Sub-pathway: pyruvate from D-glyceraldehyde 3-phosphate
Step 3 of 5: 2,3-bisphosphoglycerate-dependent phosphoglycerate mutase, gene gpmA (PGN_0243), UniProt B2RHB7, EC 5.4.2.11
  (2R)-2-phosphoglycerate = (2R)-3-phosphoglycerate [RHEA:15901]
  Evidence for the pathway: by sequence model
Step 4 of 5: Enolase, gene eno (PGN_1743), UniProt B2RLL7, EC 4.2.1.11
  (2R)-2-phosphoglycerate = phosphoenolpyruvate + H2O [RHEA:10164]
  Cofactors: Mg(2+)
  Location: Cytoplasm. Secreted. Cell surface
  Evidence for the pathway: by sequence model

Pathway: glycolysis (carbohydrate degradation) in Porphyromonas gingivalis (strain ATCC 33277 / DSM 20709 / CIP 103683 / JCM 12257 / NCTC 11834 / 2561).
